EC 6.1.1.1: tyrosine-tRNA ligase (BRENDA) (part 5 of 7)
Reaction: ATP + L-tyrosine + tRNATyr = AMP + diphosphate + L-tyrosyl-tRNATyr
Application in Methanocaldococcus jannaschii: biotechnology (incorporation of unusual specific amino acids into proteins in in vitro translation systems by mutant enzyme with altered substrate specificity. e.g. mutant Y32Q/D158A) [Zhang 2002]; biotechnology (Escherichia coli-based cell-free system for the production of proteins with a non-natural amino acid incorporated site-specifically is described. A mutant Methanococcus jannaschii tyrosyl-tRNA synthetase (mTyrRS) and tRNATyr pair are used as orthogonal elements. The mTyrRS experienced proteolysis and modified protein yields improves with higher synthetase addition (200-300 mg/mL)) [Goerke 2008]; biotechnology (a mutant Methanococcus jannaschii tyrosyl amber suppressor tRNA, Tyr MjtRNA CUR/tyrosyl-tRNA synthetase (MjTyrRS) pair is developed to uniquely incorporate phenylselenocysteine in response to the amber TAG codon in Escherichia coli. After being efficiently converted into dehydroalanine under mild conditions, Michael addition reactions with the corresponding thiols can be used to synthesize N-methyl- and N-acetyl-lysine analogues) [Park 2008]; biotechnology (a rapid, straightforward, one plasmid dual positive/negative selection system for the evolution of aminoacyl-tRNA synthetases with altered specifities in Escherichia coli is developed) [Melancon 2009]; biotechnology (the present engineering allows Escherichia coli TyrRS variants for non-natural amino acids to be developed in Escherichia coli, for use in both eukaryotic and bacterial cells for genetic code expansion) [Iraha 2010]
Names used in Methanocaldococcus jannaschii: Tyrosyl-tRNA synthetase [Zhang 2002, Goerke 2008, Sun 2010, Melancon 2009, Kamijo 2009, Iraha 2010, Kuhn 2010, Druart 2017]; TyrRS [Zhang 2002, Zhang 2005, Turner 2006, Kamijo 2009, Iraha 2010, Kobayashi 2003, Druart 2017]; NpAla TyrRS [Turner 2006]; p-BrPhe TyrRS [Turner 2006]; tyrosyl aminoacyl-tRNA synthetase [Turner 2006]; tyrosyltRNA synthetase [Park 2008]; tRNATyr/tyrosyl-tRNA synthetase [Sun 2010, Melancon 2009]; tyrosyl synthetase [Melancon 2009]; MjYRS [Kamijo 2009]; class I tyrosyl-tRNA synthetase [Druart 2017]

Protein in Aeropyrum pernix: tyrS (Q9YA64) [Kuratani 2006, Iwaki 2005, Iwaki 2012]
Natural substrates and products in Aeropyrum pernix: ATP + L-tyrosine + tRNATyr -> AMP + diphosphate + L-tyrosyl-tRNATyr [Iwaki 2012]
Substrates and products in Aeropyrum pernix: ATP + 3-(5-hydroxypyridin-2-yl)-L-alanine + tRNATyr -> ? [Iwaki 2012]; no activity with 4-azido-L-phenylalanine, 4-amino-L-phenylalanine, 4-nitro-L-phenylalanine, 4-methyl-L-phenylalanine, 4-fluoro-L-phenylalanine, 4-chloro-L-phenylalanine, 4-bromo-L-phenylalanine [Iwaki 2012]
Cofactors in Aeropyrum pernix: ATP [Iwaki 2012]
KM in Aeropyrum pernix: kinetic parameters for anticodon mutants of tRNATyr and for for acceptor stem mutants of tRNATyr [Iwaki 2012]; 0.00022 mM for tRNATyr (55°C, pH 8.0) [Iwaki 2012]; 0.00022 mM for tRNATyr (wild type enzyme, at 55°C, in 100 mM HEPES-NaOH (pH 8.0), 10 mM MgCl2, 10 mM KCl) [Iwaki 2012]
kcat in Aeropyrum pernix: kinetic parameters for anticodon mutants of tRNATyr and for for acceptor stem mutants of tRNATyr [Iwaki 2012]; 0.29 s-1 for tRNATyr (55°C, pH 8.0) [Iwaki 2012]; 0.29 s-1 for tRNATyr (wild type enzyme, at 55°C, in 100 mM HEPES-NaOH (pH 8.0), 10 mM MgCl2, 10 mM KCl) [Iwaki 2012]
kcat/KM in Aeropyrum pernix: kinetic parameters for anticodon mutants of tRNATyr and for for acceptor stem mutants of tRNATyr [Iwaki 2012]; 1300 mM-1 s-1 for tRNATyr (wild type enzyme, at 55°C, in 100 mM HEPES-NaOH (pH 8.0), 10 mM MgCl2, 10 mM KCl) [Iwaki 2012]; 1318 mM-1 s-1 for tRNATyr (55°C, pH 8.0) [Iwaki 2012]
Variants in Aeropyrum pernix: D172H (mutant enzyme shows a significant reductions in tyrosylation activity) [Iwaki 2012]; D172N (mutant enzyme shows a significant reductions in tyrosylation activity) [Iwaki 2012]; D172P (mutant enzyme shows a significant reductions in tyrosylation activity) [Iwaki 2012]; D172P (the mutation completely abolishes tyrosylation activity) [Iwaki 2012]; Asp172 mutants shows completely abolished tyrosylation activity, whereas mutation at Tyr39 has no effect on activity [Iwaki 2012]; Y39E (mutant enzyme maintains tyrosylation activity) [Iwaki 2012]; Y39G (mutant enzyme maintains tyrosylation activity. Although the wild-type enzyme shows specific tyrosylation activity but not aminoacylation activity for 4-azido-L-phenylalanine, the Y39G mutant exhibits near identical aminoacylation activity of both tyrosine and 4-azido-L-phenylalanine) [Iwaki 2012]; Y39G (the mutant exhibits near identical aminoacylation activity of both L-tyrosine and 4-azide-L-phenylalanine) [Iwaki 2012]; Y39G/D172P (reduction in tyrosylation activity, the mutant shows specific aminoacylation activity for 4-azide-L-phenylalanine) [Iwaki 2012]; Y39G/D172P (the double mutant shows a reduction in tyrosylation activity) [Iwaki 2012]; Y39K (mutant enzyme maintains tyrosylation activity) [Iwaki 2012]
pH optimum in Aeropyrum pernix: 8 (assay at) [Iwaki 2012]
Temperature optimum in Aeropyrum pernix: 55 °C (assay at) [Iwaki 2012]
Crystal structure in Aeropyrum pernix: crystal of SeMet-substituted TyrRS is obtained by the microbatch method, using an automatic crystallization robot. The crystals are grown at 20°C in a month. The crystal of native TyrRS is obtained by hanging-drop, vapor-diffusion method. Crystals of SeMet-substituted TyrRS belong to the space group P4(3)2(1)2, with unit cell parameters a = b = 66.66 A, c = 197.48 A. Crystals of native TyrRS belong to the space group P4(3)2(1)2 with unit cell parameters a = b = 65.91 A, c = 196.17 A [Kuratani 2006]; hanging-drop vapour-diffusion method, The crystals belong to the tetragonal space group P4(3)2(1)2, with unit-cell parameters a = b = 66.1, c= 196.2 A, and diffract to beyond 2.15 A resolution [Iwaki 2005]
Cloning in Aeropyrum pernix: expression in Escherichia coli [Iwaki 2005, Iwaki 2012]; expressed in Escherichia coli BL21-CodonPlus (DE3)-RIL cells [Iwaki 2012]
Purification in Aeropyrum pernix: Cibacron Blue 3GA column chromatography [Iwaki 2012]
Names used in Aeropyrum pernix: TyrRS [Kuratani 2006, Iwaki 2012]; Tyrosyl-tRNA synthetase [Iwaki 2012]; TyrRSs [Iwaki 2012]

Protein in Cricetulus griseus: G3H935 [Raina 2014]
Natural substrates and products in Cricetulus griseus: ATP + L-tyrosine + tRNATyr -> AMP + diphosphate + L-tyrosyl-tRNATyr [Raina 2014]
Substrates and products in Cricetulus griseus: ATP + L-tyrosine + tRNATyrGTA -> AMP + diphosphate + L-tyrosyl-tRNATyrGTA (two sequences, tRNATyr1 and tRNATyr2, substrate CHO tRNATyrGTA is recombinantly expressed. CHOTyrRS is able to attach Phe to both tRNATyr2 and CHO total tRNA containing native tRNATyr, excluding the possibility that mischarging results from the lack of post-transcriptional modifications to the in vitro-transcribed substrate) [Raina 2014]; the presence of the C-terminal EMAP II-domain has no effect on the recognition of cognate Tyr and discrimination against noncognate Phe [Raina 2014]
Cofactors in Cricetulus griseus: ATP [Raina 2014]
Metals and ions in Cricetulus griseus: Mg2+ (required) [Raina 2014]
KM in Cricetulus griseus: Michaelis-Menten steady-state kinetics. Steady-state kinetic constants for ATP-[32P]PPi exchange for CHO cytosolic full length wild-type and variant TyrRS [Raina 2014]; 0.146 mM for L-tyrosine (recombinant wild-type enzyme, pH 7.8, 25°C) [Raina 2014]; 0.16 mM for L-tyrosine (recombinant truncated mutant enzyme, pH 7.8, 25°C) [Raina 2014]
kcat in Cricetulus griseus: 12.5 s-1 for L-tyrosine (recombinant wild-type enzyme, pH 7.8, 25°C) [Raina 2014]; 15 s-1 for L-tyrosine (recombinant truncated mutant enzyme, pH 7.8, 25°C) [Raina 2014]
kcat/KM in Cricetulus griseus: 93.75 mM-1 s-1 for L-tyrosine (recombinant truncated mutant enzyme, pH 7.8, 25°C) [Raina 2014]; 856.16 mM-1 s-1 for L-tyrosine (recombinant wild-type enzyme, pH 7.8, 25°C) [Raina 2014]
Function in Cricetulus griseus: evolution (mammalian TyrRS has evolved to be significantly less accurate than its bacterial counterpart. Different evolutionary constraints determine the accuracy of translation quality control in eukaryotes and bacteria. Functional comparisons of mammalian and bacterial tyrosyl-tRNA synthetase reveal key differences at residues responsible for amino acid recognition, highlighting differences in evolutionary constraints for translation quality control, overview) [Raina 2014]; malfunction (reduced amino acid specificity of mammalian tyrosyl-tRNA synthetase is associated with elevated mistranslation of Tyr codons. Mischarging of tRNATyr with noncognate Phe by tyrosyl-tRNA synthetase is responsible for mistranslation. Steady-state kinetic analyses of CHO cytoplasmic tyrosyl-tRNA synthetase reveals a 25fold lower specificity for Tyr over Phe as compared with previously characterized bacterial enzymes, consistent with the observed increase in translation error rates during tyrosine limitation) [Raina 2014]; residues, not conserved between bacteria and eukaryotes, Cys35, His48, Thr51, and Lys233 in bacterial TyrRS interact with ATP during transition state formation. Comparison the Geobacillus stearothermophilus, PDB ID 1tyd, and human, PDB ID 1q11, TyrRS active sites, overview. Hydrogen-bonding interactions between bacterial TyrRS residues Asp176 and Tyr34 and the substrate Tyr hydroxyl group help confer amino acid specificity to the enzyme [Raina 2014]; physiological function (aa-tRNA synthesis is a two-step reaction: activation of an amino acid with ATP to form aminoacyl adenylate, followed by transfer of the aminoacyl moiety to the 3' end of the tRNA. The error rate of this first step of translation is largely dependent on the specificity of the aaRS, that is selection of the correct amino acid and tRNA from the respective cellular pools of predominantly noncognate substrates. aaRSs select their cognate tRNAs by exploiting sequence-specific differences between various tRNAs during binding and aminoacylation. Translation of Tyr codons is highly prone to Phe isincorporation during amino acid limitation inCHOcells. CHO cell TyrRS is error-prone and readily aminoacylates tRNATyr with Phe, cf. EC 6.1.1.20. Steady-state kinetic analyses of CHO cytoplasmic tyrosyl-tRNA synthetase reveals a 25fold lower specificity for Tyr over Phe as compared with previously characterized bacterial enzymes, consistent with the observed increase in translation error rates during tyrosine limitation) [Raina 2014]
Localisation in Cricetulus griseus: cytosol [Raina 2014]
Source tissue in Cricetulus griseus: CHO cell [Raina 2014]
Variants in Cricetulus griseus: A74G (site-directed mutagenesis, replacement of Ala74 with Gly increases the Km 7fold and has no effect on kcat for Tyr. The kcat/Km for Phe decreases 5fold) [Raina 2014]; D122N (site-directed mutagenesis, mutant substrate specificity compared to the wild-type enzyme) [Raina 2014]; G120N (site-directed mutagenesis, mutant substrate specificity compared to the wild-type enzyme) [Raina 2014]; H77T (site-directed mutagenesis, mutation of His77 to the smaller nonhydrophobic Thr increases the Km and decreases the kcat by 40fold) [Raina 2014]; L125W (site-directed mutagenesis, mutant substrate specificity compared to the wild-type enzyme) [Raina 2014]; generation of a truncated mutant enzyme TyrRS [Raina 2014]; N82D (site-directed mutagenesis, mutant substrate specificity compared to the wild-type enzyme) [Raina 2014]; W40C (site-directed mutagenesis, mutant substrate specificity compared to the wild-type enzyme) [Raina 2014]; Y123W (site-directed mutagenesis, mutant substrate specificity compared to the wild-type enzyme) [Raina 2014]; Y52H (site-directed mutagenesis, mutant substrate specificity compared to the wild-type enzyme) [Raina 2014]
pH optimum in Cricetulus griseus: 7.8 (aminoacylation assay at) [Raina 2014]
Temperature optimum in Cricetulus griseus: 25-37 °C (aminoacylation assay at) [Raina 2014]
Cloning in Cricetulus griseus: gene EGW00102, sequence comparisons, recombinant expression of codon-optimized His6-tagged enzyme in Escherichia coli strain BL21(DE3), recombinant expression of the enzyme ligated to a ribozyme for in vitro transcription by T7 polymerase [Raina 2014]
Names used in Cricetulus griseus: CHOTyrRS [Raina 2014]; Tyrosyl-tRNA synthetase [Raina 2014]; TyrRS [Raina 2014]

Protein in Acidithiobacillus ferrooxidans: studied in [Salazar 1994, Salazar 2001]
Reaction and mechanism in Acidithiobacillus ferrooxidans: ATP + L-tyrosine + tRNATyr = AMP + diphosphate + L-tyrosyl-tRNATyr (S356 and K395 play key roles in tRNA binding, H306, a residue at the junction of the catalytic and tRNA binding domains, stabilizes the Tyr-AMP:enzyme complex) [Salazar 2001]
Natural substrates and products in Acidithiobacillus ferrooxidans: ATP + tyrosine + tRNATyr -> AMP + Tyr-tRNATyr + diphosphate [Salazar 2001]
Cofactors in Acidithiobacillus ferrooxidans: ATP [Salazar 2001]
Metals and ions in Acidithiobacillus ferrooxidans: Mg2+ (required) [Salazar 2001]
KM in Acidithiobacillus ferrooxidans: mutants [Salazar 2001]; 0.0025 mM for tRNATyr (aminoacylation reaction, pH 8.0, wild-type enzyme) [Salazar 2001]; 0.021 mM for L-tyrosine (phosphate exchange reaction, pH 8.0, wild-type enzyme) [Salazar 2001]; 0.027 mM for L-tyrosine (aminoacylation reaction, pH 8.0, wild-type enzyme) [Salazar 2001]; 0.07 mM for ATP (phosphate exchange reaction, pH 8.0, wild-type enzyme) [Salazar 2001]; 0.13 mM for ATP (aminoacylation reaction, pH 8.0, wild-type enzyme) [Salazar 2001]
kcat in Acidithiobacillus ferrooxidans: mutants [Salazar 2001]; 3.3 s-1 for ATP (phosphate exchange reaction, pH 8.0, wild-type enzyme) [Salazar 2001]; 3.3 s-1 for L-tyrosine (phosphate exchange reaction, pH 8.0, wild-type enzyme) [Salazar 2001]; 5.29 s-1 for ATP (phosphate exchange reaction, pH 8.0, wild-type enzyme) [Salazar 2001]; 5.29 s-1 for L-tyrosine (phosphate exchange reaction, pH 8.0, wild-type enzyme) [Salazar 2001]; 7.7 s-1 for ATP (aminoacylation reaction, pH 8.0, wild-type enzyme) [Salazar 2001]; 7.7 s-1 for L-tyrosine (aminoacylation reaction, pH 8.0, wild-type enzyme) [Salazar 2001]
Variants in Acidithiobacillus ferrooxidans: H306A (no complementation of the thermosensitive Escherichia coli tyrS mutant HB2109, 3fold decrease in kcat for amino acid activation) [Salazar 2001]; H306D (no complementation of the thermosensitive Escherichia coli tyrS mutant HB2109) [Salazar 2001]; H53A (no complementation of the thermosensitive Escherichia coli tyrS mutant HB2109, inactive) [Salazar 2001]; K395N (slight complementation of the thermosensitive Escherichia coli tyrS mutant HB2109, 17fold increase in Km for Escherichia coli tRNATyr, reduced activity) [Salazar 2001]; S356A (no complementation of the thermosensitive Escherichia coli tyrS mutant HB2109, 7fold increase in Km for Escherichia coli tRNATyr, reduced activity) [Salazar 2001]
Subunits in Acidithiobacillus ferrooxidans: dimer (2 * 48000, recombinant His-tagged enzyme, SDS-PAGE) [Salazar 2001]
Molecular weight in Acidithiobacillus ferrooxidans: 38000 Da (calculation from sequence of tyrZ gene) [Salazar 1994]; 48000 Da (2 * 48000, recombinant His-tagged enzyme, SDS-PAGE) [Salazar 2001]; 105000 Da (recombinant His-tagged enzyme, gel filtration) [Salazar 2001]
pH optimum in Acidithiobacillus ferrooxidans: 8 (assay at) [Salazar 2001]
Cloning in Acidithiobacillus ferrooxidans: gene tyrZ, overexpression of the HIs-tagged enzyme in Escherichia coli strain JM105 [Salazar 2001]
Purification in Acidithiobacillus ferrooxidans: recombinant HIs-tagged enzyme from overexpression in Escherichia coli strain JM105 [Salazar 2001]
Names used in Acidithiobacillus ferrooxidans: Tyrosine tRNA synthetase [Salazar 2001]; TyrRZ [Salazar 2001]

Protein in Leishmania donovani: studied in [Barros-Alvarez 2017]; E9BC28 [Anand 2016]
Natural substrates and products in Leishmania donovani: ATP + L-tyrosine + tRNATyr -> AMP + diphosphate + L-tyrosyl-tRNATyr [Anand 2016]
Substrates and products in Leishmania donovani: ATP + L-tyrosine + tRNATyr -> AMP + diphosphate + L-tyrosyl-tRNATyr [Anand 2016]
Cofactors in Leishmania donovani: ATP [Anand 2016]
Metals and ions in Leishmania donovani: Mg2+ required [Anand 2016]
Inhibitors (-) in Leishmania donovani: 5'-O-[N-(L-tyrosyl)sulfamoyl]adenosine (i.e. TyrSA, a tyrosyl adenylate analogue,. TyrSA is engaged in many interactions with active site residues occupying the tyrosine and adenine binding pockets. Residues making hydrogen bonds with the TyrSA tyrosyl group in the tyrosine binding pocket (YBP) are Y36, Y163, Q167, D170 and Q185. Residues G38, A72 and F75 are responsible for the hydrophobic interactions between enzyme and tyrosine moiety in the YBP) [Barros-Alvarez 2017]; fisetin [Barros-Alvarez 2017]; LdTyrRS specific nanobodies are generated in Lama glama. Nanobodies are the variable domains of camelid heavy chain-only antibodies. The nanobody NbA makes numerous crystal contacts and in addition reduces the flexibility of a loop of LdTyrRS. NbA is cloned in the pMESy4 vector that carries the pelB sequence coding for the secretion signal peptide of PelB and is expressed as His-tagged protein in Escherichia coli for subsequent purification from the bacterial periplasm by affinity chromatography and gel filtration. 4 anti-LdTyrRS nanobodies are tested as crystallization chaperones, crystallization and structure analysis and modeling, overview [Barros-Alvarez 2017]; fisetin inhibits the enzyme activity and the growth of promastigotes [Anand 2016]; resveratrol inhibits the enzyme activity and the growth of promastigotes [Anand 2016]
Function in Leishmania donovani: the LdTyrRS polypeptide chain consists of two pseudo-monomers, each consisting of two domains. Comparing the two independent chains in the asymmetric unit reveals that the two pseudo-monomers of LdTyrRS can bend with respect to each other essentially as rigid bodies. This flexibility might be useful in the positioning of tRNA for catalysis since both pseudo-monomers in the LdTyrRS chain are needed for charging tRNATyr. The LdTyrRS active site contains two critical pockets: the tyrosine binding pocket (YBP) where the tyrosyl group of inhibitor TyrSA is situated, and the adenine binding pocket (ABP) where the adenine moiety of TyrSA binds. Residues making hydrogen bonds with the TyrSA tyrosyl group in the tyrosine binding pocket (YBP) are Y36, Y163, Q167, D170 and Q185. Residues G38, A72 and F75 are responsible for the hydrophobic interactions between enzyme and tyrosine moiety in the YBP. An extra pocket (EP) appears to be present near the adenine binding. The extra pocket appears to be present near the adenine binding region of LdTyrRS, this pocket is absent in the two human homologous enzymes. Structure-based modelling, overview [Barros-Alvarez 2017]; evolution domain organization of TyrRS from eukaryotes and prokaryotes, overview [Anand 2016]; physiological function aminoacyl-tRNA synthetases (aaRSs) are housekeeping enzymes essential for protein synthesis. Apart from their parent aminoacylation activity, several aaRSs perform non-canonical functions in diverse biological processes. Leishmania tyrosyl-tRNA synthetase (LdTyrRS) performs aminoacylation and acts as a mimic of host CXC chemokine. Non-canonical function of Leishmania donovani tyrosyl-tRNA synthetase. The enzyme is essential. The released, extracellular LdTyrRS functions as a neutrophil chemoattractant. LdTyrRS specifically binds to host macrophages with its ELR (Glu-Leu-Arg) peptide motif. The ELR-CXCR2 receptor interaction mediates this binding. This interaction triggers enhanced secretion of the proinflammatory cytokines TNF-alpha and interleukin-6 by host macrophages. Possible immunomodulating role of LdTyrRS in Leishmania infection. Triggering of cytokine secretion by LdTyrRS, overview Leishmania donovani [Anand 2016]
Localisation in Leishmania donovani: cytoplasm LdTyrRS protein is present in the cytoplasm and exits from the parasite cytoplasm into the extracellular medium, presence of LdTyrRS in the host cytosol [Anand 2016]
Source tissue in Leishmania donovani: amastigote [Anand 2016]; promastigote [Anand 2016]
Variants in Leishmania donovani: gene deletion mutations are attempted via targeted gene replacement. The heterozygous mutants show slower growth kinetics and exhibited attenuated virulence. LdTyrRS chromosomal null mutants do not survive. Single allele of the LdTyrRS gene is replaced in heterozygous mutant parasites (TyrRS/HYG or TyrRS/NEO), leading to 1.8fold decreased expression of TyrRS protein in heterozygous mutants (TyrRS/HYG) [Anand 2016]
Subunits in Leishmania donovani: the LdTyrRS polypeptide chain consists of two pseudo-monomers, each consisting of two domains [Barros-Alvarez 2017]; x * 80000, about, recombinant N-terminally His6-tagged enzyme, SDS-PAGE, x * 74000, wild-type enzyme, SDS-PAGE [Anand 2016]; More domain organization of TyrRS, overview [Anand 2016]
pH optimum in Leishmania donovani: 7.6 (assay at) [Barros-Alvarez 2017]
Temperature optimum in Leishmania donovani: 22 °C (assay at room temperature) [Barros-Alvarez 2017]
Crystal structure in Leishmania donovani: purified tyrosyl-tRNA synthetase in complex with a nanobody and inhibitory tyrosyl adenylate analogue TyrSA, purified LdTyrRS and NbA proteins are incubated on ice for 30 min at a 1:2 M ratio followed by buffer exchange to crystallization buffer. The protein complex is then incubated with 0.2 mM of TyrSA (5'-O-[N-(L-tyrosyl)sulfamoyl]adenosine) on ice for 30-60 min, sitting drop vapour diffsuion method, mixing of 0.001 ml of protein solution containing 5 mg/ml protein complex in 25 mM HEPES, pH 7.25, 100 mM NaCl, 1 mM TCEPHCl, 5% glycerol, and 0.025% NaN3, with 0.001 ml of reservoir solution containing 0.1 M sodium cacodylate, pH 5.7, and 22% PEG 4000, room temperature, 5-7 days, X-ray diffraction structure determination and analysis at 2.75 A resolution, modeling [Barros-Alvarez 2017]
Cloning in Leishmania donovani: recombinant expression of His-tagged enzyme in Escherichia coli from AVA0421 vector [Barros-Alvarez 2017]; gene tyrS, sequence comparisons, single copy gene, recombinant expression of N-terminally His6-tagged enzyme, overexpression of wild-type and mutant enzymes LdTyrRS [Anand 2016]
Purification in Leishmania donovani: recombinant His-tagged enzyme from Escherichia coli by nickel affinity chromatography, tag cleavage by 3C protease, and gel filtration [Barros-Alvarez 2017]; recombinant N-terminally His6-tagged enzyme by nickel affinity chromatography, to homogeneity [Anand 2016]
Application in Leishmania donovani: drug development (the LdTyrRS and its extra pocket structure can be a target for development of selective tyrosyl-tRNA synthetase inhibitors and drug design to treat leishmaniosis) [Barros-Alvarez 2017]
Names used in Leishmania donovani: LdTyrRS [Barros-Alvarez 2017, Anand 2016]; Tyrosyl-tRNA synthetase [Barros-Alvarez 2017, Anand 2016]; TyrRS [Anand 2016]

Protein in Rattus norvegicus: studied in [Deak 1978, Prasada Rao 1977, Kim 2009]
Natural substrates and products in Rattus norvegicus: ATP + L-tyrosine + tRNATyr -> AMP + diphosphate + L-tyrosyl-tRNATyr [Kim 2009]
Substrates and products in Rattus norvegicus: AMP + diphosphate -> ATP [Deak 1978]; ATP + L-tyrosine + tRNATyr -> AMP + diphosphate + L-tyrosyl-tRNATyr [Deak 1978]
Cofactors in Rattus norvegicus: ATP [Kim 2009]
KM in Rattus norvegicus: 0.00014 mM for tRNATyr [Deak 1978]; 0.013 mM for tyrosine (ATP-diphosphate exchange reaction and aminoacylation) [Deak 1978]; 0.217 mM for ATP (ATP-diphosphate exchange reaction) [Deak 1978]; 1.7 mM for ATP (ATP-diphosphate exchange reaction) [Deak 1978]
Specific activity in Rattus norvegicus: 18.35 µmol/min/mg [Deak 1978]
Expression in Rattus norvegicus: down-regulated (high glucose significantly decreases mRNA expression of tyrosyl-tRNA synthetase) [Kim 2009]
Source tissue in Rattus norvegicus: osteoblast [Kim 2009]; UMR-106 cell [Kim 2009]
Subunits in Rattus norvegicus: dimer (1 * 62000 + 1 * 62000, nonidentical, Factor A, role unclear + Factor B, responsible for the activation of tyrosine, SDS-PAGE) [Prasada Rao 1977]
Molecular weight in Rattus norvegicus: 62000 Da (1 * 62000 + 1 * 62000, nonidentical, Factor A, role unclear + Factor B, responsible for the activation of tyrosine, SDS-PAGE) [Prasada Rao 1977]; 120000 Da (gel filtration) [Prasada Rao 1977]
pH optimum in Rattus norvegicus: 6.7 (aminoacylation) [Deak 1978]; 7.5-9 (ATP-diphosphate exchange reaction) [Deak 1978]
pH range in Rattus norvegicus: 5-9 [Deak 1978]
Cloning in Rattus norvegicus: into the TOPO TA cloning vector for sequencing [Kim 2009]
Application in Rattus norvegicus: medicine (it has been suggested that bone metabolism disorders are one of the major complications of diabetes mellitus, glucose could affect bone metabolism by regulating the expression of tyrosyl-tRNA synthetase genes) [Kim 2009]
Names used in Rattus norvegicus: Tyrosyl-tRNA synthetase [Kim 2009]

Protein in Drosophila melanogaster: studied in [Warner 1976]; a model for human dominant-intermediate Charcot-Marie-Tooth neuropathy type C is established [Storkebaum 2009]
Natural substrates and products in Drosophila melanogaster: ATP + L-tyrosine + tRNATyr -> AMP + diphosphate + L-tyrosyl-tRNATyr [Storkebaum 2009]
Substrates and products in Drosophila melanogaster: ATP + tyrosine + tRNATyr -> AMP + Tyr-tRNATyr + diphosphate (K2ATP2- or Na2ATP2-) [Warner 1976]
Cofactors in Drosophila melanogaster: ATP [Storkebaum 2009]
Metals and ions in Drosophila melanogaster: K+ (absolute requirement, Km: 10 mM) [Warner 1976]; Mg2+ (Km: 1 mM) [Warner 1976]
Inhibitors (-) in Drosophila melanogaster: PCMB [Warner 1976]
KM in Drosophila melanogaster: 0.0003 mM for tRNATyr [Warner 1976]; 0.002 mM for tyrosine [Warner 1976]; 7 mM for ATP [Warner 1976]
Localisation in Drosophila melanogaster: cytoplasm [Storkebaum 2009]
Source tissue in Drosophila melanogaster: neuron [Storkebaum 2009]
Molecular weight in Drosophila melanogaster: 100000 Da (gel filtration) [Warner 1976]
Storage in Drosophila melanogaster: -20°C, 4 months stable [Warner 1976]
Cloning in Drosophila melanogaster: into the pUAST transformation vector [Storkebaum 2009]
Purification in Drosophila melanogaster: synthetase 1-3 [Warner 1976]
Application in Drosophila melanogaster: medicine (dominant-intermediate Charcot-Marie-Tooth neuropathy, DI-CMT, is characterized by axonal degeneration and demyelination of peripheral motor and sensory neurons, three dominant mutations in the YARS gene, encoding tyrosyl-tRNA synthetase, have so far been associated with DI-CMT type C) [Storkebaum 2009]
Names used in Drosophila melanogaster: dTyRS [Storkebaum 2009]; Tyrosyl-tRNA synthetase [Storkebaum 2009]; TyrRS [Storkebaum 2009]

References:
[Deak 1978] Deak, F.; Denes, G. Purification and some properties of rat liver tyrosyl-tRNA synthetase (1978), Biochim. Biophys. Acta, 526, 626-634.
[Salazar 1994] Salazar, O.; Sagredo, B.; Jedlicki, E.; Söll, D.; Weygand-Durasevic, I.; Orellana, O. Thiobacillus ferrooxydans tyrosyl-tRNA synthetase functions in vivo in Escherichia coli (1994), J. Bacteriol., 176, 4409-4415.
[Warner 1976] Warner, C.K.; Jacobson, K.B. Mechanism of suppression in Drosophila. IV. Specificity and properies of tyrosyl-tRNA synthetase (1976), Can. J. Biochem., 54, 650-656.
[Prasada Rao 1977] Prasada Rao, Y.S.; Srinivasan, P.R. Purification and properies of tyrosyl tRNA synthetase of rat liver (1977), Nucleic Acids Res., 4, 3887-3900.
[Salazar 2001] Salazar, J.C.; Zuniga, R.; Lefimil, C.; Soll, D.; Orellana, O. Conserved amino acids near the carboxy terminus of bacterial tyrosyl-tRNA synthetase are involved in tRNA and Tyr-AMP binding (2001), FEBS Lett., 491, 257-260.
[Zhang 2002] Zhang, D.; Vaidehi, N.; Goddard, W.A.3rd.; Danzer, J.F.; Debe, D. Structure-based design of mutant Methanococcus jannaschii tyrosyl-tRNA synthetase for incorporation of O-methyl-L-tyrosine (2002), Proc. Natl. Acad. Sci. USA, 99, 6579-6584.
[Kuratani 2006] Kuratani, M.; Sakai, H.; Takahashi, M.; Yanagisawa, T.; Kobayashi, T.; Murayama, K.; Chen, L.; Liu, Z.J.; Wang, B.C.; Kuroishi, C.; Kuramitsu, S.; Terada, T.; Bessho, Y.; Shirouzu, M.; Sekine, S.; Yokoyama, S. Crystal structures of tyrosyl-tRNA synthetases from Archaea (2006), J. Mol. Biol., 355, 395-408.
[Zhang 2005] Zhang, Y.; Wang, L.; Schultz, P.G.; Wilson, I.A. Crystal structures of apo wild-type M. jannaschii tyrosyl-tRNA synthetase (TyrRS) and an engineered TyrRS specific for O-methyl-L-tyrosine (2005), Protein Sci., 14, 1340-1349.
[Turner 2006] Turner, J.M.; Graziano, J.; Spraggon, G.; Schultz, P.G. Structural plasticity of an aminoacyl-tRNA synthetase active site (2006), Proc. Natl. Acad. Sci. USA, 103, 6483-6488.
[Goerke 2008] Goerke, A.R.; Swartz, J.R. High-level cell-free synthesis yields of proteins containing site-specific non-natural amino acids (2008), Biotechnol. Bioeng., 102, 400-416.
[Park 2008] Park, H.; Davidson, E.; King, M.P. Overexpressed mitochondrial leucyl-tRNA synthetase suppresses the A3243G mutation in the mitochondrial tRNA(Leu(UUR)) gene (2008), RNA, 14, 2407-2416.
[Sun 2010] Sun, R.; Zheng, H.; Fang, Z.; Yao, W. Rational design of aminoacyl-tRNA synthetase specific for p-acetyl-L-phenylalanine (2010), Biochem. Biophys. Res. Commun., 391, 709-715.
[Melancon 2009] Melancon, C.E.; Schultz, P.G. One plasmid selection system for the rapid evolution of aminoacyl-tRNA synthetases (2009), Bioorg. Med. Chem. Lett., 19, 3845-3847.
[Kamijo 2009] Kamijo, S.; Fujii, A.; Onodera, K.; Wakabayashi, K. Analyses of conditions for KMSSS loop in tyrosyl-tRNA synthetase by building a mutant library (2009), J. Biochem., 146, 241-250.
[Kim 2009] Kim, J.H.; Kim, Y.Y.; Kim, S.J. High glucose inhibits gene expression of tyrosyl-tRNA synthetase in osteoblast cells (2009), Methods Find. Exp. Clin. Pharmacol., 31, 639-644.
[Iraha 2010] Iraha, F.; Oki, K.; Kobayashi, T.; Ohno, S.; Yokogawa, T.; Nishikawa, K.; Yokoyama, S.; Sakamoto, K. Functional replacement of the endogenous tyrosyl-tRNA synthetase-tRNATyr pair by the archaeal tyrosine pair in Escherichia coli for genetic code expansion (2010), Nucleic Acids Res., 38, 3682-3691.
[Storkebaum 2009] Storkebaum, E.; Leitao-Goncalves, R.; Godenschwege, T.; Nangle, L.; Mejia, M.; Bosmans, I.; Ooms, T.; Jacobs, A.; Van Dijck, P.; Yang, X.L.; Schimmel, P.; Norga, K.; Timmerman, V.; Callaerts, P.; Jordanova, A. Dominant mutations in the tyrosyl-tRNA synthetase gene recapitulate in Drosophila features of human Charcot-Marie-Tooth neuropathy (2009), Proc. Natl. Acad. Sci. USA, 106, 11782-11787.
[Kuhn 2010] Kuhn, S.M.; Rubini, M.; Fuhrmann, M.; Theobald, I.; Skerra, A. Engineering of an orthogonal aminoacyl-tRNA synthetase for efficient incorporation of the non-natural amino acid O-methyl-L-tyrosine using fluorescence-based bacterial cell sorting (2010), J. Mol. Biol., 404, 70-87.
[Iwaki 2005] Iwaki, J.; Suzuki, R..; Fujimoto, Z.; Momma, M.; Kuno, A.; Hasegawa, T. Overexpression, purification and crystallization of tyrosyl-tRNA synthetase from the hyperthermophilic archaeon Aeropyrum pernix K1 (2005), Acta Crystallogr. Sect. F, 61, 1003-1005.
[Iwaki 2012] Iwaki, J.; Endo, K.; Ichikawa, T.; Suzuki, R.; Fujimoto, Z.; Momma, M.; Kuno, A.; Nishimura, S.; Hasegawa, T. Studies on crenarchaeal tyrosylation accuracy with mutational analyses of tyrosyl-tRNA synthetase and tyrosine tRNA from Aeropyrum pernix (2012), J. Biochem., 152, 539-548.
[Kobayashi 2003] Kobayashi, T.; Nureki, O.; Ishitani, R.; Yaremchuk, A.; Tukalo, M.; Cusack, S.;, Sakamoto K, Yokoyama S. Structural basis for orthogonal tRNA specificities of tyrosyl-tRNA synthetases for genetic code expansion (2003), Nat. Struct. Biol., 10, 425-432.
[Barros-Alvarez 2017] Barros-Alvarez, X.; Kerchner, K.M.; Koh, C.Y.; Turley, S.; Pardon, E.; Steyaert, J.; Ranade, R.M.; Gillespie, J.R.; Zhang, Z.; Verlinde, C.L.M.J.; Fan, E.; Buckner, F.S.; Hol, W.G.J. Leishmania donovani tyrosyl-tRNA synthetase structure in complex with a tyrosyl adenylate analog and comparisons with human and protozoan counterparts (2017), Biochimie, 138, 124-136 .
[Raina 2014] Raina, M.; Moghal, A.; Kano, A.; Jerums, M.; Schnier, P.D.; Luo, S.; Deshpande, R.; Bondarenko, P.V.; Lin, H.; Ibba, M. Reduced amino acid specificity of mammalian tyrosyl-tRNA synthetase is associated with elevated mistranslation of Tyr codons (2014), J. Biol. Chem., 289, 17780-17790 .
[Anand 2016] Anand, S.; Madhubala, R. Twin attributes of tyrosyl-tRNA synthetase of Leishmania donovani a housekeeping protein translation enzyme and a mimic of host chemokine (2016), J. Biol. Chem., 291, 17754-17771 .
[Druart 2017] Druart, K.; Guennec, M.L.; Palmai, Z.; Simonson, T. Probing the stereospecificity of tyrosyl- and glutaminyl-tRNA synthetase with molecular dynamics (2017), J. Mol. Graph. Model., 71, 192-199 .